Endopeptidase ClpP complex
Organism: Escherichia coli K-12
Complex Portal accession: CPX-3178
Also called: ClpP protease complex
Assembly: Homotetradecamer

ATP-dependent serine protease which degrades intracellular unfolded or misfolded proteins. ClpP on its own can degrade only small peptides (<5 amino acids) or full-length unfolded proteins with low efficiency and requires association to the ClpA or ClpX ATPases to efficiently process larger peptides and folded proteins. In the absence of the ATPase complex, ClpP is assumed to be in a closed conformation.

Properties: Forms two stacked heptameric rings enclosing a central chamber containing 14 proteolytic active sites, each comprised of a canonical Ser-His-Asp catalytic triad

Gene Ontology: endopeptidase Clp complex (GO:0009368); serine-type endopeptidase activity (GO:0004252); protein quality control for misfolded or incompletely synthesized proteins (GO:0006515)

Components:
- clpP (ATP-dependent Clp protease proteolytic subunit, UniProt P0A6G7), 14 copies

EC: 3.4.21.92
PDB structures: 1YG6, 1YG8, 2FZS, 3MT6, 3HLN, 1TYF
Evidence: physical interaction evidence used in manual assertion (ECO:0000353); intact:EBI-907518
References: PMID 22595189